thbs4b (ZFIN:ZDB-GENE-020708-4)
GO-CAM causal activity model. Organism: Danio rerio.

Annotated activities:
- thbs4b acts causally upstream of or within tendon development [genetic interaction: PMID 24941943]